MNXR156475: Lipopolysaccharide with a very long O-antigenconsisting of 15 repeat unitsgroup O:17 export

Reaction: Extracellular lipopolysaccharide group O:17 with a very long O antigen polysaccharide [side 1] = Extracellular lipopolysaccharide group O:17 with a very long O antigen polysaccharide [side 2]
Mass and charge balanced. Transport between compartments.
Compounds:
- Extracellular lipopolysaccharide group O:17 with a very long O antigen polysaccharide (MNXM1092089; biggM:LPS17_VL)

The same reaction in each source database:
- BiGG EX_LPS17_VL_e (Lipopolysaccharide with a very long O-antigenconsisting of 15 repeat unitsgroup O:17 export): Extracellular lipopolysaccharide group O:17 with a very long O antigen polysaccharide [model boundary] = Extracellular lipopolysaccharide group O:17 with a very long O antigen polysaccharide [extracellular]
- BiGG LPS17TVL (Lipopolysaccharide with very long O-antigen consisting of 100 repeat units group O:17 lpt translocase via ATP binding cassette): Extracellular lipopolysaccharide group O:17 with a very long O antigen polysaccharide [extracellular] = Extracellular lipopolysaccharide group O:17 with a very long O antigen polysaccharide [periplasm]
